Schematic representation of the innate IFN-RNase L pathway as influenced by viral infection
In Vitro Assessment of the Inflammatory Breast Cancer Cell Line SUM 149: Discovery of 2 Single Nucleotide Polymorphisms in the RNase L Gene. Brandon T. Nokes, et al. J Cancer. 2013;4(2):104-116. PMC3563072, F1

Schematic representation of the innate IFN-RNase L pathway as influenced by viral infection. Viral infection triggers the release of Type I interferons, which act on the infected cell in an autocrine fashion. IFN signaling initiated the Oligoadenylate Synthase (OAS)/RNase L pathway for nucleic acid degradation (Adapted from Silverman 2007) [50].
